Organism: Haloquadratum walsbyi (strain DSM 16854 / JCM 12705 / C23)

Sub-pathway: L-homocysteine from S-adenosyl-L-homocysteine
Step 1 of 1: Adenosylhomocysteinase, gene ahcY (Hqrw_3941), UniProt G0LFB0, EC 3.13.2.1
  S-adenosyl-L-homocysteine + H2O = L-homocysteine + adenosine [RHEA:21708]
  Cofactors: NAD(+)
  Location: Cytoplasm
  Evidence for the pathway: by sequence model

Pathway: L-homocysteine biosynthesis (amino-acid biosynthesis) in Haloquadratum walsbyi (strain DSM 16854 / JCM 12705 / C23).
